Curated chemical-gene interactions, Comparative Toxicogenomics Database
Organism: Mus musculus

The compound results in increased expression of protein:
- Il10, Il4 (PMID 19422874)

The compound results in increased secretion of protein:
- Il13, Il4 (PMID 17693426)

Interactions in context:
- NFE2L2 affects the susceptibility to the compound (PMID 23564646)

Compound: isophorone diisocyanate (MeSH C015301)
